Intraflagellar transport complex A peripheral subcomplex
Homo sapiens, CORUM

IFT139-KO cells showed the accumulation of IFT-A, IFT-B, and G protein-coupled receptors at the bulged ciliary tips.

Synonyms: IFT43-IFT121-IFT139 peripheral subcomplex; IFT43-IFT121-IFT139 peripheral subcomplex of IFT-A complex
Functions: regulation of G protein-coupled receptor signaling pathway; intraciliary retrograde transport; intraciliary transport
Cell line: HEK293T cells
Purification: coimmunoprecipitation
Reference: PMID 27932497

Subunits (3):
- IFT43 (intraflagellar transport 43): Intraflagellar transport protein 43 homolog
- TTC21B (tetratricopeptide repeat domain 21B): Tetratricopeptide repeat protein 21B
- WDR35 (WD repeat domain 35): WD repeat-containing protein 35
